Reaction: H(+) (MNXM1) + dCDP (MNXM411) + phosphoenolpyruvate (MNXM73) = pyruvate (MNXM23) + dCTP (MNXM360)
Mass and charge balanced.
Compounds:
- H(+) (MNXM1; mnx:PROTON), H, charge 1, SMILES [H+]
- dCDP (MNXM411; chebi:58593), C9H12N3O10P2, charge -3, SMILES NC1=NC(=O)N([C@H]2C[C@H](O)[C@@H](COP(=O)([O-])OP(=O)([O-])[O-])O2)C=C1
- phosphoenolpyruvate (MNXM73; chebi:58702), C3H2O6P, charge -3, SMILES C=C(OP(=O)([O-])[O-])C(=O)[O-]
- pyruvate (MNXM23; chebi:15361), C3H3O3, charge -1, SMILES CC(=O)C(=O)[O-]
- dCTP (MNXM360; chebi:61481), C9H12N3O13P3, charge -4, SMILES NC1=NC(=O)N([C@H]2C[C@H](O)[C@@H](COP(=O)([O-])OP(=O)([O-])OP(=O)([O-])[O-])O2)C=C1

The same reaction in each source database:
- Rhea: dCTP + pyruvate = dCDP + phosphoenolpyruvate + H(+)
- SABIO-RK: Phosphoenolpyruvate + dCDP = Pyruvate + dCTP

Names: pyruvate kinase
EC numbers: 2.7.1.40 (pyruvate kinase)
Source identifiers: Rhea 56968, SABIO-RK 10458
MetaNetX MNXR129735
